# BLVRA
Organism: Homo sapiens
Identifier: P53004
Protein name: Biliverdin reductase A

Regulation collected from pathway and interaction resources:
AKT1 (RAC-alpha serine/threonine-protein kinase) activates BLVRA [SIGNOR; PMID 15870194]
BLVRA (Biliverdin reductase A) acts on BLVRA [HINT, iPTMnet; PMID 17639074]
INSR (Insulin receptor) activates BLVRA [PhosphoSite, SIGNOR, iPTMnet, phosphoELM; PMID 15870194]
MAPK3 (Mitogen-activated protein kinase 3) acts on BLVRA [DIP, HPRD, LMPID, PhosphoSite, iPTMnet, phosphoELM; PMID 18463290]
PRKCD (Protein kinase C delta type) activates BLVRA [PhosphoSite, SIGNOR, iPTMnet; PMID 22584576]
PRKCZ (Protein kinase C zeta type) acts on BLVRA [InnateDB, LMPID, PhosphoSite; PMID 17639074]
Signalling regulators without a cited paper, each acts on BLVRA: PRKCA [iPTMnet]
Transcription factors without a cited paper, each regulates transcription of BLVRA: E2F1 [PAZAR, RegNetwork, TRED, DoRothEA confidence A]
hsa-miR-139 targets the mRNA of BLVRA [miRTarBase; PMID 31758243]
Phosphorylation at Ser21 by PRKCD [PhosphoSite, SIGNOR; PMID 22584576]
Phosphorylation at Ser33 by PRKCD [PhosphoSite, SIGNOR; PMID 22584576]
Phosphorylation at Tyr72 by BLVRA [PhosphoSite, phosphoELM]
Phosphorylation at Tyr83 by BLVRA [PhosphoSite, phosphoELM]
Phosphorylation at Ser149 by PRKCZ [PhosphoSite]
Phosphorylation at Tyr198 by INSR [KEA, PhosphoSite, SIGNOR, phosphoELM; PMID 15870194]
Phosphorylation at Tyr228 by INSR [KEA, PhosphoSite, SIGNOR, phosphoELM; PMID 15870194]
Phosphorylation at Ser230 by AKT1 [SIGNOR; PMID 15870194]; PRKCD [PhosphoSite]; MAPK3 [HPRD, PhosphoSite, phosphoELM]; PRKCZ [PhosphoSite]
Phosphorylation at Ser237 by PRKCD [PhosphoSite, SIGNOR; PMID 22584576]
Phosphorylation at Tyr291 by INSR [KEA, PhosphoSite, phosphoELM; PMID 15870194]
Binding partners, no direction known: LNX1 [InnateDB, IntAct; PMID 25416956, 29892012, 31515488]

Intercellular roles and location: intracellular